Transport systems of one family in the Transporter Classification Database (Putative transport proteins).

Uncharacterized protein of 247 aas and 6 TMSs in a 2 + 1 + 2 TMS arrangement.
Example: UP of Candidatus Wolfebacteria bacterium GW2011_GWB1_47_1 (groundwater metagenome)
Protein: AKM78120.1 - hypothetical protein UX70_C0001G0397 - Candidatus Wolfebacteria bacterium GW2011_GWB1_47_1 - 6 TMS

Uncharacterized protein of 241 aas and 6 TMSs in a 2 + 1 + 1 + 2 TMS arrangement.
Example: UP of Candidatus Wolfebacteria bacterium
Protein: KKT43584.1 - hypothetical protein UW32_C0001G0176 - Candidatus Wolfebacteria bacterium GW2011_GWE2_44_13 - 6 TMS

This is The Uncharacterized 6 TMS Protein (U6TP) Family (TC 9.B.427).